Coformycin
organism not stated, Comparative Toxicogenomics Database, MeSH D003070

Interactions in context:
- Coformycin binds to and results in decreased activity of ADA protein (PMID 21138280)
